Superoxide dismutase (Superoxide dismutase [Fe], sodB, UniProt P0AGD3)

Organism: Escherichia coli K-12
Cofactors: Fe3+
EC: 1.15.1.1
Copies in the complex: 2

Reactions it takes part in:
superoxide dismutase (Fe) => Superoxide dismutase

Function:
Involved in superoxide dismutase activity. Destroys radicals which are normally produced within the cells and which are toxic to biological systems.